MNXR131358: reaction in the MetaNetX namespace

Reaction: D-2-Chloropropanoate [side 1] = D-2-Chloropropanoate [side 2]
Mass and charge balanced. Transport between compartments.

The same reaction in each source database:
- SABIO-RK 12472: D-2-Chloropropanoate [inside] <=> D-2-Chloropropanoate [outside]
